Main signaling pathways involved in the occurrence and development of lymphedema
Characteristics and advances in signaling pathways, cellular communication, cell junctions, and oxidative stress in lymphedema. Qiancheng Zhao, et al. Front Cell Dev Biol. 2025;13(NA). PMC12321895, F1

Main signaling pathways involved in the occurrence and development of lymphedema. Mutations in key proteins or regulators in these pathways can lead to overactivation or inhibition of signaling pathways, which can trigger lymphedema. (a) RAS‒MAPK pathway: Mutations in CALCRL and NSD1 weaken the RAS‒MAPK signaling pathway. Mutations in KRAS, MEK, SHOC2, MRAS, PP1, SOS1, CBL, RIT1, LZTR1, PTPN11, NF1, SPRED1, RAF1, BRAF, and MEK1/2 often lead to an abnormal MAPK cascade that increases signaling and ultimately leads to lymphedema. (b) P13K/AKT pathway: Mutations in INPPL1, ANG2, TIE2, ARAP3, PTEN, KIF11, and PIEZO1 are also strongly associated with lymphedema. (c) VEGF-C/VEGFR-3 pathway: Mutations in the LT4, CCBE1, PTPN14, ADAMTS3, TIE, ANG, GATA2, Prox1, Prox1, and SOX18 genes interfere with the normal conduction of the VEGF-C/VEGFR-3 pathway, ultimately leading to lymphedema. (d) HGF/MET pathway: Mutations in HGF and MET disrupt signal transduction in the HGF/MET system and lead to lymphedema. An in-depth study of these signaling pathways is expected to provide new targets for the prevention and treatment of lymphedema

Possible Homo sapiens genes, matched automatically to the figure's text: PTEN, MTOR, NRP2, VEGFC, GRB2, SMAD3, SMAD2, GAB1, STAT3, SMAD4, KIF11, ARAP3, PIEZO1, PTPN14, CCBE1, ADAMTS3, SOX18, GATA2, PROX1, INPPL1, CALCRL, SHOC2, MRAS, PPP1CB, CBL, LZTR1, NF1, SPRED1
